Pathway figure: Metabolomics reveals the limitations for the in vivo application of GNF-351 due to poor absorption and high metabolism
Paper: LC–MS‑based metabolomics: an update. Zhong‑Ze Fang, et al. Arch Toxicol. 2014 Aug;88(8):1491-1502. PMC6310611, Fig. 2
Automatic matches of the figure's words to Homo sapiens gene names (unchecked): AHR, CYP3A4, CYP1A1, CYP2D6, SAMD9L, F2, F3, F5

Caption: Metabolomics reveals the limitations for the in vivo application of GNF-351 due to poor absorption and high metabolism. The metabolic pathway was determined using UPLC-ESI-QTOFMS-based metabolomics. Red color highlights the drug-metabolizing enzymes regulated by Ahr
